Regulatory mechanism of Src activation by HNE
4-Hydroxynonenal activates Src through a non-canonical pathway that involves EGFR/PTP1B. Hongqiao Zhang, et al. Free Radic Biol Med. ;89:701-707. PMC4684732, Fig. 6

Regulatory mechanism of Src activation by HNE. HNE could activate EGFR directly through forming conjugate or indirectly through inhibiting PTP1B, which dephosphorylates/inhibits pEGFR845. Active pEGFR then activates Src. PTP1B is also involved in dephosphorylation of pTyr530Src. Whether HNE inhibits PTPs involved in dephosphorylation of pTyr419Src is unknown.

Text mining of the figure suggests these Homo sapiens genes: EGFR, SRC, PTPN1, ELANE
